MYO1E: innate immunity interactions
Curated in InnateDB. Organism: Homo sapiens.

MYO1E physically interacts with EMD (physical interaction). affinity chromatography technology, epithelial cell, cervical cancer cell line, PMID 17620012